Organism: Homo sapiens
Source: CollecTRI2
Regulator class: candidate transcription cofactor
Content: signed links from curated resources and from text mining of abstracts (ExTRI2); counts in brackets are statements of an increase or a decrease

Activated targets (1):
- GNAO1 (G protein subunit alpha o1): ExTRI2; PMID 29895615

Repressed targets (1):
- TRPC4 (transient receptor potential cation channel subfamily C member 4): ExTRI2; PMID 26987813

Targets with no sign in the literature, given a positive sign by the database's default rules (5):
- CAV1 (caveolin 1): ExTRI2; PMID 20842066
- NHERF1 (NHERF family PDZ scaffold protein 1): ExTRI2; PMID 35307350
- PTH (parathyroid hormone): ExTRI2; PMID 27927781
- SUCLG1 (succinate-CoA ligase GDP/ADP-forming subunit alpha): ExTRI2; PMID 27713821
- RAF1 (Raf-1 proto-oncogene, serine/threonine kinase): ExTRI2; PMID 19878719

Regulator: RGS14 (regulator of G protein signaling 14)
